FZD6 mutation
KEGG variant 8323v1, Homo sapiens
Type: Loss of function
Gene: FZD6  frizzled-6 isoform a precursor

## Variations
mutations; OmimVar: 603409

## Networks
WNT signaling (nt06505)
Cadherin signaling (nt06549)

## Diseases
Nonsyndromic congenital nail disorder (H01307)

## References
Naz G et al. FZD6 encoding the Wnt receptor frizzled 6 is mutated in autosomal-recessive nail dysplasia. Br J Dermatol 166:1088-94 (2012) PMID:22211385
